Decrease, androgen receptor activation leads to anogenital distance (AGD), decreased (part 2 of 2)
Andrade AJ, Grande SW, Talsness CE, Grote K, Golombiewski A, Sterner-Kock A, and Chahoud I. “A Dose-Response Study Following in Utero and Lactational Exposure to Di-(2-Ethylhexyl) Phthalate (DEHP): Effects on Androgenic Status, Developmental Landmarks and Testicular Histology in Male Offspring Rats.” Toxicology 225, no. 1 (2006): 64–74. https://doi.org/10.1016/j.tox.2006.05.007.
Arbuckle TE, Agarwal A, MacPherson SH, Fraser WD, Sathyanarayana S, Ramsay T, Dodds L, et al. “Prenatal Exposure to Phthalates and Phenols and Infant Endocrine-Sensitive Outcomes: The MIREC Study.” Environment International 120 (2018): 572–83. https://doi.org/10.1016/j.envint.2018.08.034.
Barrett, E. S., L. E. Parlett, J. B. Redmon, and S. H. Swan. “Evidence for Sexually Dimorphic Associations Between Maternal Characteristics and Anogenital Distance, a Marker of Reproductive Development.” American Journal of Epidemiology 179, no. 1 (January 1, 2014): 57–66. https://doi.org/10.1093/aje/kwt220.
Batista, Rafael L., and Berenice B. Mendonca. “The Molecular Basis of 5α-Reductase Type 2 Deficiency.” Sexual Development 16, no. 2–3 (2022): 171–83. https://doi.org/10.1159/000525119.
Borch J, Ladefoged O, Hass U, and Vinggaard AM. “Steroidogenesis in Fetal Male Rats Is Reduced by DEHP and DINP, but Endocrine Effects of DEHP Are Not Modulated by DEHA in Fetal, Prepubertal and Adult Male Rats.” Reproductive Toxicology (Elmsford, N.Y.) 18, no. 1 (2004): 53–61. https://doi.org/10.1016/j.reprotox.2003.10.011.
Borch, Julie, Stine Broeng Metzdorff, Anne Marie Vinggaard, Leon Brokken, and Majken Dalgaard. “Mechanisms Underlying the Anti-Androgenic Effects of Diethylhexyl Phthalate in Fetal Rat Testis.” Toxicology 223, no. 1–2 (June 2006): 144–55. https://doi.org/10.1016/j.tox.2006.03.015.
Botelho, Giuliana G. K., Aedra C. Bufalo, Ana Claudia Boareto, Juliane C. Muller, Rosana N. Morais, Anderson J. Martino-Andrade, Karen R. Lemos, and Paulo R. Dalsenter. “Vitamin C and Resveratrol Supplementation to Rat Dams Treated with Di(2-Ethylhexyl)Phthalate: Impact on Reproductive and Oxidative Stress End Points in Male Offspring.” Archives of Environmental Contamination and Toxicology 57, no. 4 (November 2009): 785–93. https://doi.org/10.1007/s00244-009-9385-9.
Bowman, C. J., N. J. Barlow, K. J. Turner, D. G. Wallace, and P. M. D. Foster. “Effects of in Utero Exposure to Finasteride on Androgen-Dependent Reproductive Development in the Male Rat.” Toxicological Sciences 74, no. 2 (August 1, 2003): 393–406. https://doi.org/10.1093/toxsci/kfg128.
Casto, J, O Ward, and A Bartke. “Play, Copulation, Anatomy, and Testosterone in Gonadally Intact Male Rats Prenatally Exposed to Flutamide.” Physiology & Behavior 79, no. 4–5 (September 2003): 633–41. https://doi.org/10.1016/S0031-9384(03)00120-3.
Chamberlain, Nancy L., Erika D. Driver, and Roger L. Miesfeld. “The Length and Location of CAG Trinucleotide Repeats in the Androgen Receptor N-Terminal Domain Affect Transactivation Function.” Nucleic Acids Research 22, no. 15 (1994): 3181–86. https://doi.org/10.1093/nar/22.15.3181.
Christiansen, Sofie, Julie Boberg, Marta Axelstad, Majken Dalgaard, Anne Marie Vinggaard, Stine Broeng Metzdorff, and Ulla Hass. “Low-Dose Perinatal Exposure to Di(2-Ethylhexyl) Phthalate Induces Anti-Androgenic Effects in Male Rats.” Reproductive Toxicology 30, no. 2 (September 2010): 313–21. https://doi.org/10.1016/j.reprotox.2010.04.005.
Christiansen, Sofie, Martin Scholze, Majken Dalgaard, Anne Marie Vinggaard, Marta Axelstad, Andreas Kortenkamp, and Ulla Hass. “Synergistic Disruption of External Male Sex Organ Development by a Mixture of Four Antiandrogens.” Environmental Health Perspectives 117, no. 12 (December 2009): 1839–46. https://doi.org/10.1289/ehp.0900689.
Clark, R.L., C.A. Anderson, S. Prahalada, R.T. Robertson, E.A. Lochry, Y.M. Leonard, J.L. Stevens, and A.M. Hoberman. “Critical Developmental Periods for Effects on Male Rat Genitalia Induced by Finasteride, a 5α-Reductase Inhibitor.” Toxicology and Applied Pharmacology 119, no. 1 (March 1993): 34–40. https://doi.org/10.1006/taap.1993.1041.
Colbert NK, Pelletier NC, Cote JM, Concannon JB, Jurdak NA, Minott SB, and Markowski VP. “Perinatal Exposure to Low Levels of the Environmental Antiandrogen Vinclozolin Alters Sex-Differentiated Social Play and Sexual Behaviors in the Rat.” Environmental Health Perspectives 113, no. 6 (2005): 700–707. https://doi.org/10.1289/ehp.7509.
Crouch, Ns, Lina Michala, Sm Creighton, and Gs Conway. “Androgen-Dependent Measurements of Female Genitalia in Women with Complete Androgen Insensitivity Syndrome: Measurements of Female Genitalia in Women with Complete Androgen Insensitivity Syndrome.” BJOG: An International Journal of Obstetrics & Gynaecology 118, no. 1 (January 2011): 84–87. https://doi.org/10.1111/j.1471-0528.2010.02778.x.
Culty, Martine, Raphael Thuillier, Wenping Li, Yan Wang, Daniel B. Martinez-Arguelles, Carolina Gesteira Benjamin, Kostantinos M. Triantafilou, Barry R. Zirkin, and Vassilios Papadopoulos. “In Utero Exposure to Di-(2-Ethylhexyl) Phthalate Exerts Both Short-Term and Long-Lasting Suppressive Effects on Testosterone Production in the Rat1.” Biology of Reproduction 78, no. 6 (June 1, 2008): 1018–28. https://doi.org/10.1095/biolreprod.107.065649.
Do, Rylee Phuong, Richard W. Stahlhut, Davide Ponzi, Frederick S. Vom Saal, and Julia A. Taylor. “Non-Monotonic Dose Effects of in Utero Exposure to Di(2-Ethylhexyl) Phthalate (DEHP) on Testicular and Serum Testosterone and Anogenital Distance in Male Mouse Fetuses.” Reproductive Toxicology 34, no. 4 (December 2012): 614–21. https://doi.org/10.1016/j.reprotox.2012.09.006.
Draskau, Monica Kam, Anne-Sofie Ravn Ballegaard, Louise Ramhøj, Josephine Bowles, Terje Svingen, and Cassy M. Spiller. “AOP Key Event Relationship Report: Linking Decreased Retinoic Acid Levels with Disrupted Meiosis in Developing Oocytes.” Current Research in Toxicology 3 (2022): 100069. https://doi.org/10.1016/j.crtox.2022.100069.
Eisenberg ML, Hsieh TC, Pastuszak AW, McIntyre MG, Walters RC, Lamb DJ, and Lipshultz LI. “The Relationship between Anogenital Distance and the Androgen Receptor CAG Repeat Length.” Asian Journal of Andrology 15, no. 2 (2013): 286–89. https://doi.org/10.1038/aja.2012.126.
Euling, S. Y. “Response-Surface Modeling of the Effect of 5alpha-Dihydrotestosterone and Androgen Receptor Levels on the Response to the Androgen Antagonist Vinclozolin.” Toxicological Sciences 69, no. 2 (October 1, 2002): 332–43. https://doi.org/10.1093/toxsci/69.2.332.
Foster PM and Harris MW. “Changes in Androgen-Mediated Reproductive Development in Male Rat Offspring Following Exposure to a Single Oral Dose of Flutamide at Different Gestational Ages.” Toxicological Sciences : An Official Journal of the Society of Toxicology 85, no. 2 (2005): 1024–32. https://doi.org/10.1093/toxsci/kfi159.
Fussell, Karma C., Steffen Schneider, Roland Buesen, Sibylle Groeters, Volker Strauss, Stephanie Melching-Kollmuss, and Bennard Van Ravenzwaay. “Investigations of Putative Reproductive Toxicity of Low-Dose Exposures to Flutamide in Wistar Rats.” Archives of Toxicology 89, no. 12 (December 2015): 2385–2402. https://doi.org/10.1007/s00204-015-1622-6.
Goldspiel, Barry R., and David R. Kohler. “Flutamide: An Antiandrogen for Advanced Prostate Cancer.” DICP 24, no. 6 (June 1990): 616–23. https://doi.org/10.1177/106002809002400612.
Goto, Kazunori, Keiji Koizumi, Hitoshi Takaori, Yoshinobu Fujii, Yuko Furuyama, Osamu Saika, Hiroetsu Suzuki, Kenichi Saito, and Katsushi Suzuki. “EFFECTS OF FLUTAMIDE ON SEX MATURATION AND BEHAVIOR OF OFFSPRING BORN TO FEMALE RATS TREATED DURING LATE PREGNANCY.” The Journal of Toxicological Sciences 29, no. 5 (2004): 517–34. https://doi.org/10.2131/jts.29.517.
Gray, L. E., J Ostby, J Furr, M Price, D N Rao Veeramachaneni, and L Parks. “Perinatal Exposure to the Phthalates DEHP, BBP, and DINP, but Not DEP, DMP, or DOTP, Alters Sexual Differentiation of the Male Rat.” Toxicological Sciences 58, no. 2 (December 1, 2000): 350–65. https://doi.org/10.1093/toxsci/58.2.350.
Gray, L.E., J.S. Ostby, and W.R. Kelce. “Developmental Effects of an Environmental Antiandrogen: The Fungicide Vinclozolin Alters Sex Differentiation of the Male Rat.” Toxicology and Applied Pharmacology 129, no. 1 (November 1994): 46–52. https://doi.org/10.1006/taap.1994.1227.
Gray, Leon Earl, Norman J. Barlow, Kembra L. Howdeshell, Joseph S. Ostby, Johnathan R. Furr, and Clark L. Gray. “Transgenerational Effects of Di (2-Ethylhexyl) Phthalate in the Male CRL:CD(SD) Rat: Added Value of Assessing Multiple Offspring per Litter.” Toxicological Sciences 110, no. 2 (August 2009): 411–25. https://doi.org/10.1093/toxsci/kfp109.
Hannas, Bethany R., Christy S. Lambright, Johnathan Furr, Nicola Evans, Paul M. D. Foster, Earl L. Gray, and Vickie S. Wilson. “Genomic Biomarkers of Phthalate-Induced Male Reproductive Developmental Toxicity: A Targeted RT-PCR Array Approach for Defining Relative Potency.” Toxicological Sciences 125, no. 2 (February 2012): 544–57. https://doi.org/10.1093/toxsci/kfr315.
Hannas, Bethany R., Christy S. Lambright, Johnathan Furr, Kembra L. Howdeshell, Vickie S. Wilson, and Leon E. Gray. “Dose-Response Assessment of Fetal Testosterone Production and Gene Expression Levels in Rat Testes Following InUtero Exposure to Diethylhexyl Phthalate, Diisobutyl Phthalate, Diisoheptyl Phthalate, and Diisononyl Phthalate.” Toxicological Sciences 123, no. 1 (September 2011): 206–16. https://doi.org/10.1093/toxsci/kfr146.
Hass U, Scholze M, Christiansen S, Dalgaard M, Vinggaard AM, Axelstad M, Metzdorff SB, and Kortenkamp A. “Combined Exposure to Anti-Androgens Exacerbates Disruption of Sexual Differentiation in the Rat.” Environmental Health Perspectives 115 (2007): 122–28. https://doi.org/10.1289/ehp.9360.
Hass, Ulla, Julie Boberg, Sofie Christiansen, Pernille Rosenskjold Jacobsen, Anne Marie Vinggaard, Camilla Taxvig, Mette Erecius Poulsen, et al. “Adverse Effects on Sexual Development in Rat Offspring after Low Dose Exposure to a Mixture of Endocrine Disrupting Pesticides.” REPRODUCTIVE TOXICOLOGY 34, no. 2 (2012): 261–74. https://doi.org/10.1016/j.reprotox.2012.05.090.
Hellwig, J., B. Van Ravenzwaay, M. Mayer, and C. Gembardt. “Pre- and Postnatal Oral Toxicity of Vinclozolin in Wistar and Long–Evans Rats.” Regulatory Toxicology and Pharmacology 32, no. 1 (August 2000): 42–50. https://doi.org/10.1006/rtph.2000.1400.
Henriksen LS, Frederiksen H, Jørgensen N, Juul A, Skakkebæk NE, Toppari J, Petersen JH, and Main KM. “Maternal Phthalate Exposure during Pregnancy and Testis Function of Young Adult Sons.” The Science of the Total Environment, 2023, 161914. https://doi.org/10.1016/j.scitotenv.2023.161914.
Hosokawa, Shunji, Masakazu Murakami, Mariko Ineyama, Tomoya Yamada, Akira Yoshitake, Hirohiko Yamada, and Junshi Miyamoto. “The Affinity of Procymidone to Androgen Receptor in Rats and Mice.” The Journal of Toxicological Sciences 18, no. 2 (1993): 83–93. https://doi.org/10.2131/jts.18.83.
Hughes, Ieuan A, John D Davies, Trevor I Bunch, Vickie Pasterski, Kiki Mastroyannopolou, and Jane MacDougall. “Androgen Insensitivity Syndrome.” Lancet 2012 OCT, no. 20;380(9851) (June 13, 2012): 1419–28. https://doi.org/doi: 10.1016/S0140-6736(12)60071-3.
Inawaka, Kunifumi, Noriyuki Kishimoto, Hashihiro Higuchi, and Satoshi Kawamura. “Maternal Exposure to Procymidone Has No Effects on Fetal External Genitalia Development in Male Rabbit Fetuses in a Modified Developmental Toxicity Study.” The Journal of Toxicological Sciences 35, no. 3 (2010): 299–307. https://doi.org/10.2131/jts.35.299.
Ipulan LA, Raga D, Suzuki K, Murashima A, Matsumaru D, Cunha G, and Yamada G. “Investigation of Sexual Dimorphisms through Mouse Models and Hormone/Hormone-Disruptor Treatments.” Differentiation; Research in Biological Diversity 91, no. 4 (2016): 78–89. https://doi.org/10.1016/j.diff.2015.11.001.
Jarfelt, K, M Dalgaard, U Hass, J Borch, H Jacobsen, and O Ladefoged. “Antiandrogenic Effects in Male Rats Perinatally Exposed to a Mixture of Di(2-Ethylhexyl) Phthalate and Di(2-Ethylhexyl) Adipate.” Reproductive Toxicology 19, no. 4 (April 2005): 505–15. https://doi.org/10.1016/j.reprotox.2004.11.005.
Jensen TK, Frederiksen H, Kyhl HB, Lassen TH, Swan SH, Bornehag CG, Skakkebaek NE, et al. “Prenatal Exposure to Phthalates and Anogenital Distance in Male Infants from a Low-Exposed Danish Cohort (2010-2012).” Environmental Health Perspectives 124, no. 7 (2016): 1107–13. https://doi.org/10.1289/ehp.1509870.
Kang, Hong-Yo, Ko-En Huang, Shiuh Young Chang, Wen-Lung Ma, Wen-Jye Lin, and Chawnshang Chang. “Differential Modulation of Androgen Receptor-Mediated Transactivation by Smad3 and Tumor Suppressor Smad4.” Journal of Biological Chemistry 277, no. 46 (November 2002): 43749–56. https://doi.org/10.1074/jbc.M205603200.
Kelce, William R., Christy R. Lambright, L.Earl Gray, and Kenneth P. Roberts. “Vinclozolin Andp,P′-DDE Alter Androgen-Dependent Gene Expression:In VivoConfirmation of an Androgen Receptor-Mediated Mechanism.” Toxicology and Applied Pharmacology 142, no. 1 (January 1997): 192–200. https://doi.org/10.1006/taap.1996.7966.
Kita, Diogo H., Katlyn B. Meyer, Amanda C. Venturelli, Rafaella Adams, Daria L.B. Machado, Rosana N. Morais, Shanna H. Swan, Chris Gennings, and Anderson J. Martino-Andrade. “Manipulation of Pre and Postnatal Androgen Environments and Anogenital Distance in Rats.” Toxicology 368–369 (August 2016): 152–61. https://doi.org/10.1016/j.tox.2016.08.021.
Klinefelter, Gary R, John W Laskey, Witold M Winnik, Juan D Suarez, Naomi L Roberts, Lillian F Strader, Brandy W Riffle, and D N Rao Veeramachaneni. “Novel Molecular Targets Associated with Testicular Dysgenesis Induced by Gestational Exposure to Diethylhexyl Phthalate in the Rat: A Role for Estradiol.” REPRODUCTION 144, no. 6 (December 2012): 747–61. https://doi.org/10.1530/REP-12-0266.
Kojima, Hiroyuki, Eiji Katsura, Shinji Takeuchi, Kazuhito Niiyama, and Kunihiko Kobayashi. “Screening for Estrogen and Androgen Receptor Activities in 200 Pesticides by in Vitro Reporter Gene Assays Using Chinese Hamster Ovary Cells.” Environmental Health Perspectives 112, no. 5 (April 2004): 524–31. https://doi.org/10.1289/ehp.6649.
Labrie, F. “Mechanism of Action and Pure Antiandrogenic Properties of Flutamide.” Cancer 72, no. S12 (December 15, 1993): 3816–27. https://doi.org/10.1002/1097-0142(19931215)72:12+<3816::AID-CNCR2820721711>3.0.CO;2-3.
Lanzoni, Anna, Anna F Castoldi, George EN Kass, Andrea Terron, Guilhem De Seze, Anna Bal‐Price, Frédéric Y Bois, et al. “Advancing Human Health Risk Assessment.” EFSA Journal 17, no. Suppl 1 (July 8, 2019): e170712. https://doi.org/10.2903/j.efsa.2019.e170712.
Lin, Han, Qing-Quan Lian, Guo-Xin Hu, Yuan Jin, Yunhui Zhang, Dianne O. Hardy, Guo-Rong Chen, et al. “In Utero and Lactational Exposures to Diethylhexyl-Phthalate Affect Two Populations of Leydig Cells in Male Long-Evans Rats1.” Biology of Reproduction 80, no. 5 (May 1, 2009): 882–88. https://doi.org/10.1095/biolreprod.108.072975.
Martínez, Ariadne Gutiérrez, Balia Pardo, Rafael Gámez, Rosa Mas, Miriam Noa, Gisela Marrero, Maikel Valle, et al. “Effects of In Utero Exposure to D-004, a Lipid Extract from Roystonea Regia Fruits, in the Male Rat: A Comparison with Finasteride.” Journal of Medicinal Food 14, no. 12 (December 2011): 1663–69. https://doi.org/10.1089/jmf.2010.0279.
Martino-Andrade AJ, Liu F, Sathyanarayana S, Barrett ES, Redmon JB, Nguyen RH, Levine H, and Swan SH. “Timing of Prenatal Phthalate Exposure in Relation to Genital Endpoints in Male Newborns.” Andrology 4, no. 4 (2016): 585–93. https://doi.org/10.1111/andr.12180.
Martino‐Andrade, Anderson J., Rosana N. Morais, Giuliana G. K. Botelho, Graziela Muller, Simone W. Grande, Giovanna B. Carpentieri, Gabriel M. C. Leão, and Paulo R. Dalsenter. “Coadministration of Active Phthalates Results in Disruption of Foetal Testicular Function in Rats.” International Journal of Andrology 32, no. 6 (December 2009): 704–12. https://doi.org/10.1111/j.1365-2605.2008.00939.x.
Matsuura, Ikuo, Tetsuji Saitoh, Michiko Ashina, Yumi Wako, Hiroshi Iwata, Naoto Toyota, Yoshihito Ishizuka, Masato Namiki, Nobuhito Hoshino, and Minoru Tsuchitani. “EVALUATION OF A TWO-GENERATION REPRODUCTION TOXICITY STUDY ADDING ENDOPOINTS TO DETECT ENDOCRINE DISRUPTING ACTIVITY USING VINCLOZOLIN.” The Journal of Toxicological Sciences 30, no. Special (2005): S163-188. https://doi.org/10.2131/jts.30.S163.
McIntyre, B. S. “Androgen-Mediated Development in Male Rat Offspring Exposed to Flutamide in Utero: Permanence and Correlation of Early Postnatal Changes in Anogenital Distance and Nipple Retention with Malformations in Androgen-Dependent Tissues.” Toxicological Sciences 62, no. 2 (August 1, 2001): 236–49. https://doi.org/10.1093/toxsci/62.2.236.
Molina-Molina, J, A Hillenweck, I Jouanin, D Zalko, J Cravedi, M Fernandez, A Pillon, J Nicolas, N Olea, and P Balaguer. “Steroid Receptor Profiling of Vinclozolin and Its Primary Metabolites.” Toxicology and Applied Pharmacology 216, no. 1 (October 1, 2006): 44–54. https://doi.org/10.1016/j.taap.2006.04.005.
Moore, R W, T A Rudy, T M Lin, K Ko, and R E Peterson. “Abnormalities of Sexual Development in Male Rats with in Utero and Lactational Exposure to the Antiandrogenic Plasticizer Di(2-Ethylhexyl) Phthalate.” Environmental Health Perspectives 109, no. 3 (March 2001): 229–37. https://doi.org/10.1289/ehp.01109229.
Murashima, Aki, Satoshi Kishigami, Axel Thomson, and Gen Yamada. “Androgens and Mammalian Male Reproductive Tract Development.” Biochimica et Biophysica Acta (BBA) - Gene Regulatory Mechanisms 1849, no. 2 (February 2015): 163–70. https://doi.org/10.1016/j.bbagrm.2014.05.020.
Nightingale, Joanna, Khurram S. Chaudhary, Paul D. Abel, Andrew P. Stubbs, Hanna M. Romanska, Stephen E. Mitchell, Gordon W.H. Stamp, and El-Nasir Lalani. “Ligand Activation of the Androgen Receptor Downregulates E-Cadherin-Mediated Cell Adhesion and Promotes Apoptosis of Prostatic Cancer Cells.” Neoplasia 5, no. 4 (July 2003): 347–61. https://doi.org/10.1016/S1476-5586(03)80028-3.
Notini AJ, Davey RA, McManus JF, Bate KL, Zajac JD. Genomic actions of the androgen receptor are required for normal male sexual differentiation in a mouse model. J Mol Endocrinol. 2005 Dec;35(3):547-55. https://doi.org/10.1677/jme.1.01884.
OECD. Test No. 458: Stably Transfected Human Androgen Receptor Transcriptional Activation Assay for Detection of Androgenic Agonist and Antagonist Activity of Chemicals. OECD Guidelines for the Testing of Chemicals, Section 4. OECD, 2023. https://doi.org/10.1787/9789264264366-en.
Olier, Ivan, Yiqiang Zhan, Xiaoyu Liang, and Victor Volovici. “Causal Inference and Observational Data.” BMC Medical Research Methodology 23, no. 1 (October 11, 2023): 227. https://doi.org/10.1186/s12874-023-02058-5.
Orton, Frances, Erika Rosivatz, Martin Scholze, and Andreas Kortenkamp. “Widely Used Pesticides with Previously Unknown Endocrine Activity Revealed as in Vitro Antiandrogens.” Environmental Health Perspectives 119, no. 6 (June 2011): 794–800. https://doi.org/10.1289/ehp.1002895.
Ostby J, Kelce WR, Lambright C, Wolf CJ, Mann P, and Gray LE Jr. “The Fungicide Procymidone Alters Sexual Differentiation in the Male Rat by Acting as an Androgen-Receptor Antagonist in Vivo and in Vitro.” Toxicology and Industrial Health 15, no. 1 (1999): 80–93. https://doi.org/10.1177/074823379901500108.
Parks LG, Ostby JS, Lambright CR, Abbott BD, Klinefelter GR, Barlow NJ, and Gray LE Jr. “The Plasticizer Diethylhexyl Phthalate Induces Malformations by Decreasing Fetal Testosterone Synthesis during Sexual Differentiation in the Male Rat.” Toxicological Sciences : An Official Journal of the Society of Toxicology 58, no. 2 (2000): 339–49. https://doi.org/10.1093/toxsci/58.2.339.
Rittmaster, Roger S., and Alastair J.J. Wood. “Finasteride.” New England Journal of Medicine 330, no. 2 (January 13, 1994): 120–25. https://doi.org/10.1056/NEJM199401133300208.
Saillenfait, Anne-Marie, Jean-Philippe Sabaté, and Frédéric Gallissot. “Diisobutyl Phthalate Impairs the Androgen-Dependent Reproductive Development of the Male Rat.” Reproductive Toxicology 26, no. 2 (October 2008): 107–15. https://doi.org/10.1016/j.reprotox.2008.07.006.
Sato, Takashi, Takahiro Matsumoto, Hirotaka Kawano, Tomoyuki Watanabe, Yoshikatsu Uematsu, Keisuke Sekine, Toru Fukuda, et al. “Brain Masculinization Requires Androgen Receptor Function.” Proceedings of the National Academy of Sciences 101, no. 6 (February 10, 2004): 1673–78. https://doi.org/10.1073/pnas.0305303101.
Schaufele, Fred, Xavier Carbonell, Martin Guerbadot, Sabine Borngraeber, Mark S. Chapman, Aye Aye K. Ma, Jeffrey N. Miner, and Marc I. Diamond. “The Structural Basis of Androgen Receptor Activation: Intramolecular and Intermolecular Amino–Carboxy Interactions.” Proceedings of the National Academy of Sciences 102, no. 28 (July 12, 2005): 9802–7. https://doi.org/10.1073/pnas.0408819102.
Schneider, Steffen, Wolfgang Kaufmann, Volker Strauss, and Bennard Van Ravenzwaay. “Vinclozolin: A Feasibility and Sensitivity Study of the ILSI-HESI F1-Extended One-Generation Rat Reproduction Protocol.” Regulatory Toxicology and Pharmacology 59, no. 1 (February 2011): 91–100. https://doi.org/10.1016/j.yrtph.2010.09.010.
Scholze M, Taxvig C, Kortenkamp A, Boberg J, Christiansen S, Svingen T, Lauschke K, et al. “Quantitative in Vitro to in Vivo Extrapolation (QIVIVE) for Predicting Reduced Anogenital Distance Produced by Anti-Androgenic Pesticides in a Rodent Model for Male Reproductive Disorders.” Environmental Health Perspectives 128, no. 11 (2020): 117005. https://doi.org/10.1289/EHP6774.
Schwartz CL, Christiansen S, Vinggaard AM, Axelstad M, Hass U, and Svingen T. “Anogenital Distance as a Toxicological or Clinical Marker for Fetal Androgen Action and Risk for Reproductive Disorders.” Archives of Toxicology 93, no. 2 (2019): 253–72. https://doi.org/10.1007/s00204-018-2350-5.
Sharpe, Richard M. “Androgens and the Masculinization Programming Window: Human–Rodent Differences.” Biochemical Society Transactions 48, no. 4 (August 28, 2020): 1725–35. https://doi.org/10.1042/BST20200200.
Shimamura M, Kodaira K, Kenichi H, Ishimoto Y, Tamura H, and Iguchi T. “Comparison of Antiandrogenic Activities of Vinclozolin and D,L-Camphorquinone in Androgen Receptor Gene Transcription Assay in Vitro and Mouse in Utero Exposure Assay in Vivo.” Toxicology 174, no. 2 (2002): 97–107. https://doi.org/10.1016/s0300-483x(02)00044-6.
Simard, J., I. Luthy, J. Guay, A. Bélanger, and F. Labrie. “Characteristics of Interaction of the Antiandrogen Flutamide with the Androgen Receptor in Various Target Tissues.” Molecular and Cellular Endocrinology 44, no. 3 (March 1986): 261–70. https://doi.org/10.1016/0303-7207(86)90132-2.
Song, Jae W., and Kevin C. Chung. “Observational Studies: Cohort and Case-Control Studies.” Plastic and Reconstructive Surgery 126, no. 6 (December 2010): 2234–42. https://doi.org/10.1097/PRS.0b013e3181f44abc.
Stoner, Elizabeth. “The Clinical Development of a 5α-Reductase Inhibitor, Finasteride.” The Journal of Steroid Biochemistry and Molecular Biology 37, no. 3 (November 1990): 375–78. https://doi.org/10.1016/0960-0760(90)90487-6.
Sunman, Birce, Kadriye Yurdakok, Belma Kocer-Gumusel, Ozgur Ozyuncu, Filiz Akbiyik, Aylin Balci, Gizem Ozkemahli, Pinar Erkekoglu, and Murat Yurdakok. “Prenatal Bisphenol a and Phthalate Exposure Are Risk Factors for Male Reproductive System Development and Cord Blood Sex Hormone Levels.” REPRODUCTIVE TOXICOLOGY 87 (2019): 146–55. https://doi.org/10.1016/j.reprotox.2019.05.065.
Swan, Shanna H. “Environmental Phthalate Exposure in Relation to Reproductive Outcomes and Other Health Endpoints in Humans.” ENVIRONMENTAL RESEARCH 108, no. 2 (2008): 177–84. https://doi.org/10.1016/j.envres.2008.08.007.
Swan, Shanna H., Katharina M. Main, Fan Liu, Sara L. Stewart, Robin L. Kruse, Antonia M. Calafat, Catherine S. Mao, et al. “Decrease in Anogenital Distance among Male Infants with Prenatal Phthalate Exposure.” Environmental Health Perspectives 113, no. 8 (August 2005): 1056–61. https://doi.org/10.1289/ehp.8100.
Thankamony, A., V. Pasterski, K. K. Ong, C. L. Acerini, and I. A. Hughes. “Anogenital Distance as a Marker of Androgen Exposure in Humans.” Andrology 4, no. 4 (July 2016): 616–25. https://doi.org/10.1111/andr.12156.
Tut, Thein G., Farid J. Ghadessy, M. A. Trifiro, L. Pinsky, and E. L. Yong. “Long Polyglutamine Tracts in the Androgen Receptor Are Associated with Reduced Trans -Activation, Impaired Sperm Production, and Male Infertility 1.” The Journal of Clinical Endocrinology & Metabolism 82, no. 11 (November 1997): 3777–82. https://doi.org/10.1210/jcem.82.11.4385.
Ungewitter, Erica, Emmi Rotgers, Tanika Bantukul, Yasuhiko Kawakami, Grace E. Kissling, and Humphrey Hung-Chang Yao. “Teratogenic Effects of in Utero Exposure to Di-(2-Ethylhexyl)-Phthalate (DEHP) in B6:129S4 Mice.” Toxicological Sciences, January 25, 2017, kfx019. https://doi.org/10.1093/toxsci/kfx019.
Venturelli, Amanda Caroline, Katlyn Barp Meyer, Stefani Valéria Fischer, Diogo Henrique Kita, Rafaela Adams Philipsen, Rosana Nogueira Morais, and Anderson Joel Martino Andrade. “Effects of in Utero and Lactational Exposure to Phthalates on Reproductive Development and Glycemic Homeostasis in Rats.” Toxicology 421 (June 2019): 30–40. https://doi.org/10.1016/j.tox.2019.03.008.
Vo TT, Jung EM, Dang VH, Jung K, Baek J, Choi KC, and Jeung EB. “Differential Effects of Flutamide and Di-(2-Ethylhexyl) Phthalate on Male Reproductive Organs in a Rat Model.” The Journal of Reproduction and Development 55, no. 4 (2009): 400–411. https://doi.org/10.1262/jrd.20220.
Welsh, Michelle, Philippa T.K. Saunders, Mark Fisken, Hayley M. Scott, Gary R. Hutchison, Lee B. Smith, and Richard M. Sharpe. “Identification in Rats of a Programming Window for Reproductive Tract Masculinization, Disruption of Which Leads to Hypospadias and Cryptorchidism.” Journal of Clinical Investigation 118, no. 4 (April 1, 2008): 1479–90. https://doi.org/10.1172/JCI34241.
Welsh, Michelle, Hiroko Suzuki, and Gen Yamada. “The Masculinization Programming Window.” In UNDERSTANDING DIFFERENCES AND DISORDERS OF SEX DEVELOPMENT (DSD), 27:17–27, 2014. https://doi.org/10.1159/000363609.
Wenzel AG, Bloom MS, Butts CD, Wineland RJ, Brock JW, Cruze L, Unal ER, Kucklick JR, Somerville SE, and Newman RB. “Influence of Race on Prenatal Phthalate Exposure and Anogenital Measurements among Boys and Girls.” Environment International 110 (2018): 61–70. https://doi.org/10.1016/j.envint.2017.10.007.
Wilson, Vickie S., Kembra L. Howdeshell, Christy S. Lambright, Johnathan Furr, and L. Earl Gray. “Differential Expression of the Phthalate Syndrome in Male Sprague–Dawley and Wistar Rats after in Utero DEHP Exposure.” Toxicology Letters 170, no. 3 (May 2007): 177–84. https://doi.org/10.1016/j.toxlet.2007.03.004.
Wilson, Vickie S., Christy Lambright, Johnathan Furr, Joseph Ostby, Carmen Wood, Gary Held, and L.Earl Gray. “Phthalate Ester-Induced Gubernacular Lesions Are Associated with Reduced Insl3 Gene Expression in the Fetal Rat Testis.” Toxicology Letters 146, no. 3 (February 2004): 207–15. https://doi.org/10.1016/j.toxlet.2003.09.012.
Wolf, C. J., LeBlanc, G.A., and Gray LE Jr. “Interactive Effects of Vinclozolin and Testosterone Propionate on Pregnancy and Sexual Differentiation of the Male and Female SD Rat.” Toxicological Sciences 78, no. 1 (January 21, 2004): 135–43. https://doi.org/10.1093/toxsci/kfh018.
Wolf, C. J., LeBlanc, G.A., J.S. Ostby, and Gray LE Jr. “Characterization of the Period of Sensitivity of Fetal Male Sexual Development to Vinclozolin.” Toxicological Sciences 55, no. 1 (May 1, 2000): 152–61. https://doi.org/10.1093/toxsci/55.1.152.
Wolf, Cynthia, Christy Lambright, Peter Mann, Matthew Price, Ralph L. Cooper, Joseph Ostby, and L. Earl Gray. “Administration of Potentially Antiandrogenic Pesticides (Procymidone, Linuron, Iprodione, Chlozolinate, p,P′-DDE, and Ketoconazole) and Toxic Substances (Dibutyl- and Diethylhexyl Phthalate, PCB 169, and Ethane Dimethane Sulphonate) during Sexual Differentiation Produces Diverse Profiles of Reproductive Malformations in the Male Rat.” Toxicology and Industrial Health 15, no. 1–2 (February 1999): 94–118. https://doi.org/10.1177/074823379901500109.
Wong, Choi-iok, William R. Kelce, Madhabananda Sar, and Elizabeth M. Wilson. “Androgen Receptor Antagonist versus Agonist Activities of the Fungicide Vinclozolin Relative to Hydroxyflutamide.” Journal of Biological Chemistry 270, no. 34 (August 1995): 19998–3. https://doi.org/10.1074/jbc.270.34.19998.
Yamasaki Kanji, Noda Shuji, Muroi Takako, Mitoma Hideo, Takakura Saori, and Sakamoto Satoko. “Effects of in Utero and Lactational Exposure to Flutamide in SD Rats: Comparison of the Effects of Administration Periods.” Toxicology 209, no. 1 (April 2005): 47–54. https://doi.org/10.1016/j.tox.2004.12.004.
Yeh, Shuyuan, Meng-Yin Tsai, Qingquan Xu, Xiao-Min Mu, Henry Lardy, Ko-En Huang, Hank Lin, et al. “Generation and Characterization of Androgen Receptor Knockout (ARKO) Mice: An in Vivo Model for the Study of Androgen Functions in Selective Tissues.” Proceedings of the National Academy of Sciences 99, no. 21 (October 15, 2002): 13498–503. https://doi.org/10.1073/pnas.212474399.
Zhang, Jie, Yuanyuan Yao, Junlin Pan, Xiuxiu Guo, Xiaoying Han, Jun Zhou, and Xiaoqian Meng. “Maternal Exposure to Di-(2-Ethylhexyl) Phthalate (DEHP) Activates the PI3K/Akt/MTOR Signaling Pathway in F1 and F2 Generation Adult Mouse Testis.” Experimental Cell Research 394, no. 2 (September 2020): 112151. https://doi.org/10.1016/j.yexcr.2020.112151.
Zhang, Lian-Dong, Qian Deng, Zi-Ming Wang, Ming Gao, Lei Wang, Tie Chong, and He-Cheng Li. “Disruption of Reproductive Development in Male Rat Offspring Following Gestational and Lactational Exposure to Di-(2-Ethylhexyl) Phthalate and Genistein.” Biological Research 46, no. 2 (2013): 139–46. https://doi.org/10.4067/S0716-97602013000200004.